# protein PAT1 homolog 2
KEGG ortholog K24823
Symbol: PATL2

Genes in model organisms
* Homo sapiens (human): PATL2
* Mus musculus (house mouse): Patl2
* Rattus norvegicus (rat): Patl2
